Regulon: CueR regulon
Species: Vibrio vulnificus CMCP6
Database: RegPrecise 3
Biological process: Copper resistance
Effector: Copper ion, (Cu+)
Regulator family: MerR
Regulator locus tag: VV20113
Regulog: CueR - Vibrionales
Regulator type: Transcription factor
Regulation mode: activator (repressor)
Size: 8 genes in 3 operons
Method: comparative genomics reconstruction; positions are relative to the first gene's start codon

Regulated operons:
- copA-copG. Site: ACCTTCCCCCGGCGGCAAGGT at -60 (score 5.8). Genes: copA (VV1_0239): Copper-translocating P-type ATPase (EC 3.6.3.4); copG (VV1_0240): Predicted metal-binding protein.
- VCA0262-cusC-cusB-cusA-cusF. Site: ACCTTACCCTAGGGTAAAGCT at -102 (score 4.9). Genes: VCA0262 (VV20849): Conserved hypothetical protein; cusC (VV20850): Heavy metal RND efflux outer membrane protein, CzcC family; cusB (VV20851): Cobalt/zinc/cadmium efflux RND transporter, membrane fusion protein, CzcB family; cusA (VV20852): Cation efflux system protein CusA, transmembrane protein; cusF (VV20853): putative blue copper protein.
- PF00034. Site: AGCTTCCCCTTAGGGGAAGCT at -58 (score 5.7). Genes: PF00034 (VV20052): Cytochrome c553.
